Class: G protein-coupled receptor

Ligands:
- Endogenous: spinorphin [HBB] (antagonist, selective; pIC50 4.3; human; PMID 11714831, 1373134)
- Approved drug: chenodeoxycholic acid (antagonist; pKi 4.0; human; PMID 11211928)
- Approved drug: cyclosporin A (antagonist; pEC50 6.2-6.3; human; PMID 9310346)
- Approved drug: deoxycholic acid (antagonist; pKi 4.0; human; PMID 11853704)
- Approved drug: sufinpyrazone (antagonist; pIC50 5.0; human; PMID 15964939)
- AG-09/1 (agonist, full agonist; pEC50 5.6; human; PMID 19903830)
- AG-11/03 (agonist, full agonist; pEC50 5.6; human; PMID 22127612)
- AG-14 (agonist, full agonist; pEC50 7.4; human; PMID 17229869)
- BMS-986235 (agonist; pEC50 6.3; mouse; PMID 32407089)
- BMS-986235 (agonist; pEC50 6.4; human; PMID 32407089)
- Met-Met-Trp-Leu-Leu (agonist, full agonist; pEC50 9.0; human; PMID 7559498)
- T20(DP178) (agonist, full agonist; pEC50 8.3; human; PMID 10339497, 10860818)
- WKYMVm (agonist, full agonist; pEC50 9.0; human; PMID 10586077)
- WKYMVm (agonist, full agonist; pEC50 9.0; mouse; PMID 23160941, 11035102)
- [125I]cathepsin G (human) (agonist, full agonist; pKd 7.0; human; PMID 15210802)
- [3H]fMet-Leu-Phe (agonist, full agonist; pKd 7.6-9.3; human; PMID 6285921)
- annexin I [ANXA1] (agonist, full agonist; pEC50 6.6; mouse; PMID 17948261, 11395373)
- annexin I-(2-26) [ANXA1] (agonist, full agonist; pEC50 5.8-6.1; human; PMID 10882119, 12560218)
- compound 17b [PMID: 19639995] (agonist; pEC50 5.5-6.1; human; PMID 38199163, 19639995)
- compound 43 [PMID: 21173551] (agonist, full agonist; pEC50 8.7; mouse; PMID 23160941)
- compound R-(-)-5f [PMID: 22607879] (agonist, full agonist; pEC50 6.0; human; PMID 22607879)
- fMet-Ile-Phe-Leu (agonist, full agonist; pEC50 9.5; mouse; PMID 23160941)
- fMet-Ile-Phe-Leu (agonist, full agonist; pEC50 10.5; human; PMID 2825171)
- fMet-Ile-Val-Ile-Leu (agonist, full agonist; pEC50 8.7; human; PMID 16025565)
- fMet-Ile-Val-Thr-Leu-Phe (agonist, full agonist; pEC50 8.6; human; PMID 16025565)
- fMet-Ile-Val-Thr-Leu-Phe (agonist, full agonist; pEC50 10.7; mouse; PMID 23160941)
- fMet-Leu-Phe (agonist, full agonist; pEC50 4.7; mouse; PMID 10477558, 18606697)
- fMet-Leu-Phe (agonist, full agonist, selective; pEC50 10.1-10.2; human; PMID 1262785, 7387981)
- fMet-Leu-Phe-Glu (agonist, full agonist; pEC50 8.2; mouse; PMID 23160941)
- fMet-Leu-Phe-Ile-Ile (agonist, selective; human; PMID 28335409)
- fMet-Leu-Phe-Ile-Ile-Lys-FITC (agonist, full agonist; pKd 8.6; mouse; PMID 23160941)
- fMet-Met-Trp-Leu-Leu (agonist, full agonist; pEC50 9.0; human; PMID 7559498)
- fMet-Met-Tyr-Ala-Leu-Phe (agonist, full agonist; pEC50 8.0; human; PMID 16025565)
- fMet-Met-Tyr-Ala-Leu-Phe (agonist, full agonist; pEC50 10.0; mouse; PMID 23160941)
- gG-2p20 (agonist, full agonist; pEC50 6.2-6.3; human; PMID 15699157)
- mitochondrial peptde fMMYALF (agonist; human; PMID 16025565, 29602776)
- mitochondrial peptide fMFADRW (agonist; human; PMID 16025565, 29602776)
- spinorphin [HBB] (agonist, partial agonist; pEC50 3.9; mouse; PMID 11714831)
- 3570-0208 [PMID:19807662] (antagonist; pKi 7.0; human; PMID 19807662)
- AZ2158 (antagonist, selective; pKd 7.7; human; PMID 22094028)
- BVT173187 (antagonist; pIC50 7.0; human; PMID 22410002)
- T-0080 (antagonist; human; PMID 34349037)
- [125I]CHIPS (antagonist; pKd 7.5; human; PMID 15494522)
- cyclosporin H (antagonist, selective; pKi 6.1-7.1; human; PMID 17082621, 8387097)
- diamide 7 (antagonist; pIC50 6.5; human; PMID 21486695)
- group E 1682-2106 [PMID:16118363] (antagonist; pIC50 5.3; human; PMID 16118363)
- i-Boc-Met-Leu-Phe (antagonist; pIC50 6.6; human; PMID 8573582)
- methionine benzimidazole 6 (antagonist; pIC50 6.3; human; PMID 21486695)
- t-Boc-FLFLF (antagonist; pKi 6.0-6.5; human; PMID 8387097)
- t-Boc-FLFLF (antagonist; pIC50 6.6; human; PMID 1653806)
- t-Boc-Met-Leu-Phe (antagonist; pIC50 6.2; human; PMID 1653806)

Rank order of potency: fMet-Leu-Phe > cathepsin G > annexin I (Human)
Rank order of potency: fMet-Leu-Phe > cathepsin G > annexin I (Mouse)
Rank order of potency: fMet-Leu-Phe > cathepsin G > annexin I (Rat)

Target: FPR1
Family: Formylpeptide receptors
Genes: human FPR1; mouse Fpr1; rat Fpr1